Reaction: N-Methyl-meta-tyrosine + FsqB <-> Enzyme-ligand complex (SABIO-RK)

Aspergillus fumigatus: With oxygen as acceptor (EC 1.5.3), fsqB (Q4WD43). Source: Oxidative cyclization of N-methyl-dopa by a fungal flavoenzyme of the amine oxidase family (PMID 30194285).
  N-Methyl-meta-tyrosine + FsqB => Enzyme-ligand complex